Pgk1: innate immunity interactions
Curated in InnateDB. Organism: Mus musculus.

Eed interacts with Pgk1 (physical association). coimmunoprecipitation, stem cell, embryo, PMID 24457600; affinity chromatography technology, PMID 24457600
Zfp322a interacts with Pgk1 (physical association; Pgk1 dna). chromatin immunoprecipitation array, embryonic stem cell line, PMID 24552459